Pathway figure: Metabolic flux and the regulation of mammalian cell growth
Paper: Metabolic flux and the regulation of mammalian cell growth. Jason W. Locasale, et al. Cell Metab. ;14(4):443-451. PMC3196640, F3

Caption: A glycolytic phosphate futile cycle that is initiated when 3-phosphoglycerate is converted to 2-phosphoglycerate by phosphoglycerate mutase. The reaction proceeds through a 2,3-diphosphoglycerate (2,3DPG) intermediate that has a tendency to dissociate from Phosphoglycerate Mutase and release an inorganic phosphate. 2-phosphoglycerate is converted to Phosphoenolpyruvate by Enolase. Two enzyme activities compete for phosphoenolpyruvate as a substrate. One activity (left) involves pyruvate kinase that transfers the phosphate group to ADP to generate pyruvate and ATP. The other involves an enzyme complex that donates the phosphate to Phosphoglycerate Mutase to prime the enzyme active site (right). In turn, this alternate glycolytic pathway results in net zero production of ATP during glycolysis.
